Spinkl (MGI:MGI:1924674)
GO-CAM causal activity model. Organism: Mus musculus.

Annotated activities:
- Spinkl acts causally upstream of or within positive regulation of flagellated sperm motility [direct assay: PMID 18715980]
- Spinkl acts causally upstream of or within negative regulation of sperm capacitation [direct assay: PMID 18715980]
Other statements:
- Spinkl (located in extracellular region) [direct assay: PMID 18715980]